Genome polyprotein (UniProt P27915, HMDBP14243)

Organism: Dengue virus 3 Philippines/H87/1956
EC: 3.4.21.91, 3.6.1.15, 3.6.4.13, 2.1.1.56, 2.1.1.57, 2.7.7.48
Specific function: Plays a role in virus budding by binding to the cell membrane and gathering the viral RNA into a nucleocapsid that forms the core of a mature virus particle. During virus entry, may induce genome penetration into the host cytoplasm after hemifusion induced by the surface proteins. Can migrate to the cell nucleus where it modulates host functions. Overcomes the anti-viral effects of host EXOC1 by sequestering and degrading the latter through the proteasome degradation pathway.Inhibits RNA silencing by interfering with host Dicer.Prevents premature fusion activity of envelope proteins in trans-Golgi by binding to envelope protein E at pH6.0. After virion release in extracellular space, gets dissociated from E dimers.Acts as a chaperone for envelope protein E during intracellular virion assembly by masking and inactivating envelope protein E fusion peptide. prM is the only viral peptide matured by host furin in the trans-Golgi network probably to avoid catastrophic activation of the viral fusion activity in acidic Golgi compartment prior to virion release. prM-E cleavage is inefficient, and many virions are only partially matured. These uncleaved prM would play a role in immune evasion.May play a role in virus budding. Exerts cytotoxic effects by activating a mitochondrial apoptotic pathway through M ectodomain. May display a viroporin activity.Binds to host cell surface receptor and mediates fusion between viral and cellular membranes. Envelope protein is synthesized in the endoplasmic reticulum in the form of heterodimer with protein prM. They play a role in virion budding in the ER, and the newly formed immature particle is covered with 60 spikes composed of heterodimer between precursor prM and envelope protein E. The virion is transported to the Golgi apparatus where the low pH causes dissociation of PrM-E heterodimers and formation of E homodimers. prM-E cleavage is inefficient, and many virions are only partially matured. These uncleaved prM would play a role in immune evasion.Involved in immune evasion, pathogenesis and viral replication. Once cleaved off the polyprotein, is targeted to three destinations: the viral replication cycle, the plasma membrane and the extracellular compartment. Essential for viral replication. Required for formation of the replication complex and recruitment of other non-structural proteins to the ER-derived membrane structures. Excreted as a hexameric lipoparticle that plays a role against host immune response. Antagonizing the complement function. Binds to the host macrophages and dendritic cells. Inhibits signal transduction originating from Toll-like receptor 3 (TLR3).Disrupts the host endothelial glycocalyx layer of host pulmonary microvascular endothelial cells, inducing degradation of sialic acid and shedding of heparan sulfate proteoglycans. NS1 induces expression of sialidases, heparanase, and activates cathepsin L, which activates heparanase via enzymatic cleavage. These effects are probably linked to the endothelial hyperpermeability observed in severe dengue disease.Component of the viral RNA replication complex that functions in virion assembly and antagonizes the host immune response.Required cofactor for the serine protease function of NS3. May have membrane-destabilizing activity and form viroporins (By similarity).Displays three enzymatic activities: serine protease, NTPase and RNA helicase. NS3 serine protease, in association with NS2B, performs its autocleavage and cleaves the polyprotein at dibasic sites in the cytoplasm: C-prM, NS2A-NS2B, NS2B-NS3, NS3-NS4A, NS4A-2K and NS4B-NS5. NS3 RNA helicase binds RNA and unwinds dsRNA in the 3' to 5' direction.Regulates the ATPase activity of the NS3 helicase activity. NS4A allows NS3 helicase to conserve energy during unwinding. Plays a role in the inhibition of the host innate immune response. Interacts with host MAVS and thereby prevents the interaction between DDX58 and MAVS. In turn, IFN-beta production is impaired. Interacts with host AUP1 which mediates induction of lipophagy in host cells and facilitates production of virus progeny particles (By similarity).Functions as a signal peptide for NS4B and is required for the interferon antagonism activity of the latter.Induces the formation of ER-derived membrane vesicles where the viral replication takes place. Inhibits interferon (IFN)-induced host STAT1 phosphorylation and nuclear translocation, thereby preventing the establishment of cellular antiviral state by blocking the IFN-alpha/beta pathway.Replicates the viral (+) and (-) RNA genome, and performs the capping of genomes in the cytoplasm. NS5 methylates viral RNA cap at guanine N-7 and ribose 2'-O positions. Besides its role in RNA genome replication, also prevents the establishment of cellular antiviral state by blocking the interferon-alpha/beta (IFN-alpha/beta) signaling pathway. Inhibits host TYK2 and STAT2 phosphorylation, thereby preventing activation of JAK-STAT signaling pathway.
Domains: FtsJ (PF01728), Flavi_DEAD (PF07652), Flavi_capsid (PF01003), Flavi_glycop_C (PF02832), Flavi_glycoprot (PF00869), Flavi_M (PF01004), Flavi_NS1 (PF00948), Flavi_NS2A (PF01005), Flavi_NS2B (PF01002), Flavi_NS4A (PF01350), Flavi_NS4B (PF01349), Flavi_NS5 (PF00972), Flavi_propep (PF01570), Peptidase_S7 (PF00949)

Gene Ontology
Biological process: suppression by virus of host MAVS activity; fusion of virus membrane with host endosome membrane; viral RNA genome replication; clathrin-dependent endocytosis of virus by host cell; induction by virus of host autophagy; pore formation by virus in membrane of host cell; suppression by virus of host STAT2 activity; suppression by virus of host TYK2 activity; virion attachment to host cell; protein oligomerization; suppression by virus of host type I interferon-mediated signaling pathway
Cellular component: integral to membrane of host cell; host cell nucleus; integral to membrane; host cell endoplasmic reticulum membrane; virion membrane; viral capsid; host cell mitochondrion; viral envelope; host cell perinuclear region of cytoplasm; extracellular region
Molecular function: serine-type endopeptidase activity; ion channel activity; RNA-directed RNA polymerase activity; structural molecule activity; mRNA (nucleoside-2'-O-)-methyltransferase activity; mRNA (guanine-N7-)-methyltransferase activity; protein dimerization activity; nucleoside-triphosphatase activity; double-stranded RNA binding; RNA helicase activity; ATP binding; metal ion binding

References
PMID 2345967, PMID 15613349, PMID 26895240, PMID 21147775